acylcarnitine
Caenorhabditis elegans, Comparative Toxicogenomics Database, MeSH C116917

Effects on cell and tissue processes:
- [Rotenone affects fatty acid beta-oxidation] which results in increased abundance of acylcarnitine metabolite, in Body Regions (PMID 33188857)
